MNXR206843: reaction in the MetaNetX namespace

Reaction: SCH 57871 [side 1] = SCH 57871 [side 2]
Mass and charge balanced. Transport between compartments.
Compounds:
- SCH 57871 (MNXM1560741; vmhM:sch_57871), C24H19F2NO3, charge 0, SMILES O=C(CC[C@H]1C(=O)N(C2=CC=C(F)C=C2)[C@@H]1C1=CC=C(O)C=C1)C1=CC=C(F)C=C1

The same reaction in each source database:
- VMH SCH_57871te: SCH 57871 [cytosol] => SCH 57871 [extracellular]
- VMH SCH_57871tepp: SCH 57871 [cytosol] => SCH 57871 [periplasm]
- VMH SCH_57871tex: SCH 57871 [extracellular] => SCH 57871 [periplasm]
